Dkc1 (MGI:MGI:1861727)
Organism: Mus musculus
Type: Gene Ontology causal activity model

Annotated activities:
- Dkc1 acts causally upstream of or within positive regulation of telomere maintenance via telomerase [mutant phenotype: PMID 15240872]
- Dkc1 acts causally upstream of or within box H/ACA sno(s)RNA metabolic process [mutant phenotype: PMID 23726835]
- Dkc1 acts causally upstream of or within rRNA pseudouridine synthesis [mutant phenotype: PMID 23726835]
- Dkc1 acts causally upstream of or within telomerase holoenzyme complex assembly [mutant phenotype: PMID 15240872]
Other statements:
- Dkc1 (located in Cajal body) [direct assay: PMID 23726835]
- Dkc1 (located in nucleolus) [direct assay: PMID 23726835]